Candidate Homo sapiens genes, from OCR of the figure and alias matching: CS

Caption: Metabolic responses of the iNJ661v network to fatty-acid-limited growth. Metabolite flow was characterized for enzymes in the tricarboxylic acid cycle and the glyoxylate shunt pathway. The numbers in the graph indicate ratios of normalized flux-range midpoints. These were calculated based on flux variability analysis for slow and fast growth conditions, where the fluxes were normalized by dividing by the corresponding total growth rates. This normalization removes artifacts introduced by the lower absolute reaction fluxes associated with induced slow growth []. CS, citrate synthase; ACONT, aconitase; ICDHy, isocitrate dehydrogenase; OXGDC, 2-oxoglutarate decarboxylase; SSAL, succinate-semialdehyde dehydrogenase; FRD, fumarate reductase; SUCD, succinate dehydrogenase; FUM, fumarase; MDH, malate dehydrogenase; MALS, malate synthase.
Paper: Development and analysis of an in vivo-compatible metabolic network of Mycobacterium tuberculosis. Xin Fang, et al. BMC Syst Biol. 2010;4:160-160. PMC3225870, F8
Pathway figure: Metabolic responses of the iNJ661v network to fatty-acid-limited growth
